One subsystem of iCstr1197FB23 (BioModels MODEL2304270003), a genome-scale metabolic model of Corynebacterium striatum: 6 reactions and 7 genes.

1. Isochorismate synthase, EC 5.4.4.2
   Chorismate <-> Isochorismate  (default)
   Genes: I6J27_10245

2. 2-succinyl-5-enolpyruvyl-6-hydroxy-3-cyclohexene-1-carboxylate synthase, EC 2.2.1.9
   2-Oxoglutarate + H+ + Isochorismate -> 2-succinyl-5-enolpyruvyl-6-hydroxy-3-cyclohexene-1-carboxylate + CO2  (default)
   Genes: I6J27_00730

3. 2-succinyl-6-hydroxy-2,4-cyclohexadiene 1-carboxylate synthase, EC 4.2.99.20
   2-succinyl-5-enolpyruvyl-6-hydroxy-3-cyclohexene-1-carboxylate -> 2-Succinyl-6-hydroxy-2,4-cyclohexadiene-1-carboxylate + Pyruvate  (default)
   Genes: I6J27_00730

4. O-succinylbenzoate-CoA synthase, EC 4.2.1.113
   2-Succinyl-6-hydroxy-2,4-cyclohexadiene-1-carboxylate -> H2O + O-Succinylbenzoate  (default)

5. O-succinylbenzoate-CoA ligase, EC 6.2.1.26
   ATP + Coenzyme A + O-Succinylbenzoate -> AMP + Diphosphate + O-Succinylbenzoyl-CoA  (default)
   Genes: I6J27_00745 and I6J27_00790

6. Tyrosine transaminase, EC 2.6.1.1, 2.6.1.5, 2.6.1.57, 2.6.1.9
   2-Oxoglutarate + L-Tyrosine <-> 3-(4-Hydroxyphenyl)pyruvate + L-Glutamate  (default)
   Genes: I6J27_12850 or I6J27_13525 or I6J27_04475

Subsystem: Ubiquinone and other terpenoid-quinone biosynthesis